# Gαs (Guanine nucleotide-binding protein G(s) subunit alpha isoforms XLas, GNAS, UniProt Q5JWF2)

Organism: Homo sapiens

## Reactions catalysed
Guanosine triphosphate => Phosphate + Guanosine diphosphate

## Reactions it takes part in
Guanine nucleotide-binding protein alpha-beta-gamma + Guanosine triphosphate + Guanosine diphosphate + G protein-coupled receptor => Guanosine diphosphate + Guanosine triphosphate + Gαs
Guanine nucleotide-binding protein alpha-beta-gamma + Guanosine diphosphate + Guanosine triphosphate + G protein-coupled receptor => Guanosine triphosphate + Guanosine diphosphate + Gαs + Adenylate Cyclase 
Guanosine triphosphate + Gαs => Phosphate + Guanosine diphosphate + Gαs

## Regulation
Gαs activates (+) Adenylyl cyclase
Gαs activates (+) Guanine nucleotide-binding protein alpha-beta-gamma
Gαs activates (+) Guanine nucleotide-binding protein gamma-beta

## Function
Guanine nucleotide-binding proteins (G proteins) are involved as modulators or transducers in various transmembrane signaling systems. The G(s) protein is involved in hormonal regulation of adenylate cyclase:it activates the cyclase in response to beta-adrenergic stimuli. XLas isoforms interact with the same set of receptors as Gnas isoforms